MNXR133530: exo-(1->4)-alpha-D-glucan lyase

Reaction: 1,5-anhydro-D-fructose (MNXM1060) + 2,5-dinitrophenol (MNXM34577) = 2,5-Dinitrophenyl-alpha-D-glucopyranoside (MNXM165645)
Not balanced or not checked.
EC numbers: 4.2.2.13 (exo-(1->4)-alpha-D-glucan lyase)

The same reaction in each source database:
- SABIO-RK 7890: 2,5-Dinitrophenyl-alpha-D-glucopyranoside = 1,5-Anhydro-D-fructose + 2,5-Dinitrophenol
